Summary of FL enzymatic and transcription factor gene targets
Improvement of experimental testing and network training conditions with genome-wide microarrays for more accurate predictions of drug gene targets. Lisa M Christadore, et al. BMC Syst Biol. 2014;8:7-7. PMC3911882, F2

Summary of FL enzymatic and transcription factor gene targets. Genes affected by fluconazole (FL) investigated in this study are enzymes along the ergosterol biosynthetic pathway (circles) and transcription factors directly regulated by sterol and heme levels (squares). ERG11, the gene that codes for lanosterol C-14-α demethylase, is the primary target of FL. CYP450 C-22 sterol desaturase, ERG5 (circle), is also a target of FL and its enzymatic activity is inhibited upon FL binding. FL’s nitrogen interacts with the heme groups of both Erg11p and Erg5p disrupting normal ergosterol synthesis and affecting downstream enzymatic reactions, including those performed by Δ[]-sterol C-methyltransferase, Erg6p (circle). FL disruption of sterol biosynthesis additionally affects UPC2 (square), the gene that encodes for a sterol regulatory binding protein responsible for increased transcription of ERG genes upon sterol depletion. FL induces defective respiration due to its disruption of heme and oxygen levels. Therefore, HAP1 (square), a transcription factor responsible for regulating ERG11 expression under hypoxic conditions, is also targeted.

Automatic matches of the figure's words to Homo sapiens gene names (unchecked): HAP1, ELP4
